A KEGG ortholog group

Pathways
- IgSF CAM signaling (map04517)

Name of this ortholog: CDK5 and ABL1 enzyme substrate
KEGG ortholog K28621
Symbol: CABLES

Genes in model organisms
- Homo sapiens (human): CABLES2, CABLES1
- Drosophila melanogaster (fruit fly): CG6191
